Amino Acids and Derivatives

ModelSEED model template for mycobacteria. Each reaction is followed by the functional roles that bring it into a model.

NAD + CoA + 3-Oxo-2-methylpropanoate <=> NADH + CO2 + Propionyl-CoA (rxn00671; conditional)
  requires: Methylmalonate-semialdehyde dehydrogenase [inositol] (EC 1.2.1.27) OR Methylmalonate-semialdehyde dehydrogenase (EC 1.2.1.27)
FADH2 + Methacrylyl-CoA => FAD + Isobutyryl-CoA (rxn01924; conditional)
  requires: Branched-chain acyl-CoA dehydrogenase (EC 1.3.99.12) OR Probable acyl-CoA dehydrogenase (EC 1.3.99.3)
ALCTT <=> 2-Oxo-3-hydroxyisovalerate (rxn02187; conditional)
  requires: Ketol-acid reductoisomerase (EC 1.1.1.86)
FADH2 + Tiglyl-CoA => FAD + 2-Methylbutyryl-CoA (rxn02270; conditional)
  requires: Branched-chain acyl-CoA dehydrogenase (EC 1.3.99.12) OR Probable acyl-CoA dehydrogenase (EC 1.3.99.3)
2-Oxoglutarate + 4-Hydroxy-L-glutamate <=> L-Glutamate + 4-Hydroxy-2-oxoglutarate (rxn02339; conditional)
  requires: Aspartate aminotransferase (EC 2.6.1.1)
CO2 + Acetyl-CoA + H+ + Reducedferredoxin <=> CoA + Pyruvate + Oxidizedferredoxin (rxn05938; conditional)
  requires: Pyruvate:ferredoxin oxidoreductase, gamma subunit (EC 1.2.7.1) OR Pyruvate:ferredoxin oxidoreductase, porF subunit (EC 1.2.7.1) OR Pyruvate:ferredoxin oxidoreductase, beta subunit (EC 1.2.7.1) OR Pyruvate:ferredoxin oxidoreductase, alpha subunit (EC 1.2.7.1) OR Pyruvate:ferredoxin oxidoreductase, delta subunit (EC 1.2.7.1) OR Pyruvate-flavodoxin oxidoreductase (EC 1.2.7.-) OR Pyruvate:ferredoxin oxidoreductase, porE subunit (EC 1.2.7.1)
Homocysteine + S-Methyl-L-methionine <=> 2 L-Methionine + H+ (rxn08703; conditional)
  requires: Homocysteine S-methyltransferase (EC 2.1.1.10)
H2O [inside] + ATP [inside] + L-Methionine [outside] => ADP [inside] + Phosphate [inside] + L-Methionine [inside] + H+ [inside] (rxn05219; conditional)
  requires: RTX toxin transporter, ATP-binding protein AND Methionine ABC transporter permease protein AND Methionine ABC transporter substrate-binding protein
Acetyl-CoA + Spermidine => CoA + H+ + N1-Acetylspermidine (rxn09264; conditional)
  requires: Spermidine N1-acetyltransferase (EC 2.3.1.57)
Acetyl-CoA + Spermidine => CoA + H+ + N8-Acetylspermidine (rxn09265; conditional)
  requires: Spermidine N1-acetyltransferase (EC 2.3.1.57)
L-Serine + Homocysteine <=> H2O + Cystathionine (rxn00953; conditional)
  requires: Cystathionine beta-synthase (EC 4.2.1.22) OR cystathionine beta-synthase (EC 4.2.1.22)
O2 + L-Phenylalanine + Tetrahydrobiopterin => L-Tyrosine + 4a-Hydroxytetrahydrobiopterin (rxn04989; conditional)
  requires: Phenylalanine-4-hydroxylase (EC 1.14.16.1)
H+ [outside] + L-Tyrosine [outside] <=> H+ [inside] + L-Tyrosine [inside] (rxn05301; conditional)
  requires: Aromatic amino acid transport protein aroP OR Tyrosine-specific transport protein
H2O [inside] + ATP [inside] + L-Lysine [outside] => ADP [inside] + Phosphate [inside] + L-Lysine [inside] + H+ [inside] (rxn05151; conditional)
  requires: Lysine-arginine-ornithine-binding periplasmic protein precursor (TC 3.A.1.3.1)
H2O [inside] + ATP [inside] + Sulfate [outside] => ADP [inside] + Phosphate [inside] + Sulfate [inside] + H+ [inside] (rxn05153; conditional)
  requires: Sulfate transporter, CysZ-type OR (Sulfate transport system permease protein CysT AND Sulfate transport system permease protein CysW AND Sulfate and thiosulfate import ATP-binding protein CysA (EC 3.6.3.25) AND Sulfate and thiosulfate binding protein CysP)
Sulfate [outside] + H+ [outside] <=> Sulfate [inside] + H+ [inside] (rxn05651; conditional)
  requires: Sulfate permease, Pit-type OR Sulfate permease
H2O + ATP + GTP + Sulfate <=> Phosphate + PPi + GDP + APS (rxn09240; conditional)
  requires: Sulfate adenylyltransferase subunit 1 (EC 2.7.7.4) AND Sulfate adenylyltransferase subunit 2 (EC 2.7.7.4)
APS + trdrd => AMP + H+ + Sulfite + trdox (rxn05256; conditional)
  requires: Adenylyl-sulfate reductase [thioredoxin] (EC 1.8.4.10) AND Phosphoadenylyl-sulfate reductase [thioredoxin] (EC 1.8.4.8)
H2O [inside] + ATP [inside] + L-Arginine [outside] => ADP [inside] + Phosphate [inside] + L-Arginine [inside] + H+ [inside] (rxn05154; conditional)
  requires: Arginine ABC transporter, permease protein ArtQ OR Arginine ABC transporter, periplasmic arginine-binding protein ArtJ OR Arginine ABC transporter, ATP-binding protein ArtP OR Arginine ABC transporter, permease protein ArtM
L-Arginine [outside] + H+ [outside] <=> L-Arginine [inside] + H+ [inside] (rxn05303; conditional)
  requires: Arginine permease RocE
H2O [inside] + ATP [inside] + Ornithine [outside] => ADP [inside] + Phosphate [inside] + Ornithine [inside] + H+ [inside] (rxn05156; conditional)
  requires: Lysine-arginine-ornithine-binding periplasmic protein precursor (TC 3.A.1.3.1)
H2O [inside] + ATP [inside] + L-Histidine [outside] => ADP [inside] + Phosphate [inside] + H+ [inside] + L-Histidine [inside] (rxn05164; conditional)
  requires: Histidine ABC transporter, histidine-binding periplasmic protein precursor HisJ (TC 3.A.1.3.1) OR Histidine ABC transporter, permease protein HisQ (TC 3.A.1.3.1) OR Histidine ABC transporter, ATP-binding protein HisP (TC 3.A.1.3.1) OR Histidine ABC transporter, permease protein HisM (TC 3.A.1.3.1)
H2O [inside] + ATP [inside] + H2S2O3 [outside] => ADP [inside] + Phosphate [inside] + H+ [inside] + H2S2O3 [inside] (rxn05176; conditional)
  requires: Sulfate and thiosulfate binding protein CysP OR Sulfate and thiosulfate import ATP-binding protein CysA (EC 3.6.3.25)
H2S2O3 + O-Acetyl-L-serine + trdrd => Acetate + H+ + Sulfite + L-Cysteine + trdox (rxn05733; conditional)
  requires: Cysteine synthase (EC 2.5.1.47)
H2O [inside] + ATP [inside] + D-Methionine [outside] => ADP [inside] + Phosphate [inside] + H+ [inside] + D-Methionine [inside] (rxn05183; conditional)
  requires: RTX toxin transporter, ATP-binding protein AND Methionine ABC transporter permease protein AND Methionine ABC transporter substrate-binding protein
L-Proline [outside] + Na+ [outside] <=> L-Proline [inside] + Na+ [inside] (rxn05221; conditional)
  requires: Sodium/proline symporter OR Proline/sodium symporter PutP (TC 2.A.21.2.1)
H+ [outside] + L-Proline [outside] <=> H+ [inside] + L-Proline [inside] (rxn05638; conditional)
  requires: L-Proline/Glycine betaine transporter ProP OR Proline/betaine transporter ProP
H+ [outside] + L-Threonine [outside] <=> H+ [inside] + L-Threonine [inside] (rxn05300; conditional)
  requires: L-threonine transporter, anaerobically inducible
L-Phenylalanine [outside] + H+ [outside] <=> L-Phenylalanine [inside] + H+ [inside] (rxn05306; conditional)
  requires: Aromatic amino acid transport protein aroP AND Phenylalanine-specific permease
L-Serine [outside] + H+ [outside] <=> L-Serine [inside] + H+ [inside] (rxn05307; conditional)
  requires: D-serine/D-alanine/glycine transporter OR Serine transporter
H+ [outside] + D-Alanine [outside] <=> H+ [inside] + D-Alanine [inside] (rxn05494; conditional)
  requires: D-serine/D-alanine/glycine transporter OR Sodium:alanine symporter family protein OR (D-alanine glycine permease DagA AND D-serine/D-alanine/glycine transporter)
H2O [inside] + ATP [inside] + L-Methionine S-oxide [outside] => ADP [inside] + Phosphate [inside] + H+ [inside] + L-Methionine S-oxide [inside] (rxn05613; conditional)
  requires: RTX toxin transporter, ATP-binding protein AND Methionine ABC transporter permease protein AND Methionine ABC transporter substrate-binding protein
H2O [inside] + ATP [inside] + L-methionine R-oxide [outside] => ADP [inside] + Phosphate [inside] + H+ [inside] + L-methionine R-oxide [inside] (rxn05614; conditional)
  requires: RTX toxin transporter, ATP-binding protein AND Methionine ABC transporter permease protein AND Methionine ABC transporter substrate-binding protein
H+ [outside] + D-Serine [outside] <=> H+ [inside] + D-Serine [inside] (rxn05649; conditional)
  requires: D-serine/D-alanine/glycine transporter
L-Tryptophan [outside] + H+ [outside] <=> L-Tryptophan [inside] + H+ [inside] (rxn05663; conditional)
  requires: Tryptophan-specific transport protein OR Substrate-specific component TrpP of tryptophan ECF transporter OR Aromatic amino acid transport protein aroP OR Low affinity tryptophan permease
H+ [outside] + Putrescine [outside] => H+ [inside] + Putrescine [inside] (rxn05687; conditional)
  requires: Putrescine/proton symporter, putrescine/ornithine antiporter PotE